MNXR160029: Short O-antigen polysaccharide consisting of 15 repeat units group O:55 to lipopolysaccharide ligase

Reaction: Periplasmic lipopolysaccharide group O:55 with a short O antigen polysaccharide + undecaprenyl diphosphate = Periplasmic O antigen group O:55 polysaccharide with a short chain length (15 repeat units) + Core oligosaccharide lipid A
Not balanced or not checked.
Compounds:
- Periplasmic lipopolysaccharide group O:55 with a short O antigen polysaccharide (MNXM1092164; biggM:LPS55_ST)
- undecaprenyl diphosphate (MNXM1364680; chebi:53042), C55H92O7P2, charge 0, SMILES CC(C)=CCCC(C)=CCCC(C)=CCCC(C)=CCCC(C)=CCCC(C)=CCCC(C)=CCCC(C)=CCCC(C)=CCCC(C)=CCCC(C)=CCOP(=O)(O)OP(=O)(O)O
- Periplasmic O antigen group O:55 polysaccharide with a short chain length (15 repeat units) (MNXM1092372; biggM:OA55_ST)
- Core oligosaccharide lipid A (MNXM47647; biggM:colipa), C176H307N2O100P4, charge -7, SMILES CCCCCCCCCCCCCC(=O)OC(CCCCCCCCCCC)CC(=O)OC1C(NC(=O)CC(CCCCCCCCCCC)OC(=O)CCCCCCCCCCC)C(OCC2OC(OP(=O)([O-])O)C(NC(=O)CC(O)CCCCCCCCCCC)C(OC(=O)CC(O)CCCCCCCCCCC)C2O)OC(COC2(C(=O)[O-])CC(OC3(C(=O)[O-])CC(OC4(C(=O)[O-])CC(O)C(O)C(C(O)CO)O4)C(OC4OC(C)C(O)C(O)C4O)C(C(O)CO)O3)C(OC3OC(C(O)CO)C(OP(=O)([O-])O)C(OC4OC(C(O)COC5OC(C(O)CO)C(O)C(O)C5O)C(OP(=O)([O-])O)C(OC5OC(COC6OC(CO)C(O)C(O)C6O)C(O)C(OC6OC(CO)C(O)C(O)C6OC6OC(COC7OC(C(O)CO)C(O)C(O)C7O)C(O)C(O)C6O)C5O)C4O)C3O)C(C(O)CO)O2)C1OP(=O)([O-])O

The same reaction in each source database:
- BiGG OA55LST (Short O-antigen polysaccharide consisting of 15 repeat units group O:55 to lipopolysaccharide ligase): H+ + Undecaprenyl diphosphate + Periplasmic lipopolysaccharide group O:55 with a short O antigen polysaccharide = Core oligosaccharide lipid A + Periplasmic O antigen group O:55 polysaccharide with a short chain length (15 repeat units)
